Reaction class: C4a-C6a:N1a+*-*+O6a:O4a-O6a
KEGG reaction class RC02432 (atom-type changes at the reaction centre, the different atoms and the matched atoms)

[Substrate-product pairs]
  Formate / Formamide

[Reactions]
  Formamide + H2O <=> Formate + Ammonia (R00524)

[Pathways]
  Nitrogen metabolism (rn00910)
  Carbon metabolism (rn01200)

[Orthologs]
  formamidase [EC:3.5.1.49] (K01455)
  formamidase [EC:3.5.1.49] (K28761)
